# Stemar-13-ene
KEGG compound C18223

## Properties
  Formula: C20H32
  Exact mass: 272.2504
  Mol weight: 272.47

## Reactions
  9alpha-Copalyl diphosphate <=> Stemar-13-ene + Diphosphate (R09115, EC 4.2.3.33)

## Pathways
  Diterpenoid biosynthesis (map00904)
  Biosynthesis of secondary metabolites (map01110)

## Classification
  Lipids > PR  Prenol lipids > PR01 Isoprenoids > PR0104 C20 isoprenoids (diterpenes) > PR010403 Labdane and halimane diterpenoids

## Cross-references
  PubChem: 103061405
  LIPIDMAPS: LMPR0104030008
  KNApSAcK: C00000897
